Caption: Analysis of key metabolic pathways involving differential metabolites, proteins, and genes in strong-gluten wheat grains under salt stress. Blue font represents differential expression metabolites, red font represents differential expression proteins, and green font represents differential expression genes. In the two panels, the left panel displays the Log2FC of metabolites/proteins/genes in the control group, while the right panel presents their Log2FC under salt stress treatment. The transparent colors in the left panel correspond to the Log2FC values of the control group, whereas the colors in the right panel reflect the Log2FC values under salt stress. Redder hues indicate a greater upregulation of metabolites/proteins/genes under salt stress relative to the control group, while bluer hues denote a greater downregulation
Paper: Multi-Omics Reveals Salt Stress Effects on Quality Formation of Strong-Gluten Wheat. Wei Zhou, et al. Int J Mol Sci. 2026 Apr;27(7). PMC13073276, F6
Pathway figure: Analysis of key metabolic pathways involving differential metabolites, proteins, and genes in strong-gluten wheat grains under salt stress
